Hippo pathway
Targeting the Hippo Pathway in Prostate Cancer: What’s New?. Kelly Coffey. Cancers (Basel). 2021 Feb;13(4):611. PMC7913870, F1

The Hippo pathway. In response to a variety of stimuli, upstream kinases STK4/3 are activated by their interaction with SAV to phosphorylate LATS1/2 and MOB1. LATS kinase activity is activated, resulting in phosphorylation of effector proteins YAP/TAZ. This results in cytoplasmic sequestration and interaction with the chaperone protein, 14-3-3, in the cytoplasm to inhibit its ability to promote transcription. Further phosphorylation of YAP/TAZ then occurs via CK1 to result in β-TrCP-mediated ubiquitination and proteasomal degradation. When YAP/TAZ cannot be phosphorylated, it resides in the nucleus where it can associate with transcription factors, such as Transcriptional Enhanced Associate Domain (TEAD) transcription factors, to stimulate transcription of genes involved in cell proliferation, cell cycle regulation, prevention of apoptosis, migration and invasion.

Automatic matches of the figure's words to Homo sapiens gene names (unchecked): STK4, STK3, LATS1, LATS2
